Curated chemical-gene interactions, Comparative Toxicogenomics Database
Organism: Cavia porcellus

Effects on cell and tissue processes:
- the compound results in increased cardiac muscle contraction, in Heart Atria (PMID 1675573)

Compound: midaglizole (MeSH C032368)
